T-box(Gly) regulon
Lactococcus lactis subsp. cremoris SK11, RegPrecise 3

Biological process: Amino acid metabolism
Effector: Gly-tRNA
Regulator family: RF00230
Regulog: T-box(Gly) - Streptococcaceae
Regulator type: RNA regulatory element
Size: 4 genes in 1 operons
Method: comparative genomics reconstruction; positions are relative to the first gene's start codon

Regulated operons:
- LACR_1195-glyQ-glyS-ylaC. Element: ATAAAGGTGGAACCG... at -109 (score 18.9). Genes: LACR_1195: hypothetical protein; glyQ (LACR_1196): Glycyl-tRNA synthetase alpha chain (EC 6.1.1.14); glyS (LACR_1197): Glycyl-tRNA synthetase beta chain (EC 6.1.1.14); ylaC (LACR_1198): hypothetical protein.
